Guanosine 5'-triphosphate,3'-diphosphate (cpd02740) in ModelSEED biochemistry

formula C10H12N5O20P5, charge -6, mass 678.0; SMILES Nc1nc2c(ncn2[C@@H]2O[C@H](COP(=O)([O-])OP(=O)([O-])OP(=O)([O-])[O-])[C@@H](OP(=O)([O-])OP(=O)([O-])O)[C@H]2O)c(=O)[nH]1; InChIKey KCPMACXZAITQAX-UUOKFMHZSA-H

Synonyms: 3'-O-{[(hydroxyphosphinato)oxy]phosphinato}-5'-O-({[(phosphonatooxy)phosphinato]oxy}phosphinato)guanosine; Guanosine 3'-diphosphate 5'-triphosphate; guanosine 3'-diphosphate 5'-triphosphate; guanosine 3'-diphosphate 5'-triphosphate hexaanion; guanosine 3'-diphosphate 5'-triphosphate(6-); guanosine pentaphosphate; pppGpp

KEGG C04494; MetaCyc GDP-TP; ChEBI 142410; BiGG gdptp

Formed in:
- ATP + GTP <=> AMP + Guanosine 5'-triphosphate,3'-diphosphate (rxn00303, EC 2.7.6.5)
Consumed in:
- H2O + Guanosine 5'-triphosphate,3'-diphosphate => Phosphate + H+ + Guanosine 3',5'-bis(diphosphate) (rxn02449, EC 3.6.1.11, 3.6.1.40)
- H2O + Guanosine 5'-triphosphate,3'-diphosphate => PPi + GTP + H+ (rxn26396, EC 3.1.7.2)